Pglyrp2 (MGI:MGI:1928099)
Organism: Mus musculus
Type: Gene Ontology causal activity model

Annotated activities:
- Pglyrp2 acts causally upstream of or within negative regulation of natural killer cell differentiation [PMID 20709292]
- Pglyrp2 acts causally upstream of or within biological process involved in interaction with host [PMID 20709292]
- Pglyrp2 acts causally upstream of or within negative regulation of type II interferon production [PMID 20709292]
- Pglyrp2 acts causally upstream of or within regulation of inflammatory response [PMID 22048773]
- Pglyrp2 has peptidoglycan immune receptor activity [PMID 11461926]